Relations of Homo sapiens SNORD115-35 in Comparative Toxicogenomics Database, through Pathway Commons

SNORD115-35 is affected by aflatoxin B1 [PMID 27153756]; benzo[a]pyrene [PMID 27901495]; valproic acid [PMID 29154799].